Drug: Denikitug (USAN/INN)
KEGG drug D13327

[Properties]
* Formula: C6542H10132N1744O2028S48
* Exact mass: 147108.9906
* Mol weight: 147200.13
* Type: Peptide Monoclonal antibody
* Sequence: (Heavy chain) EVQLVESGGG LVQPGGSLKL SCAASGFTFN TYAMNWVRQA SGKGLEWVGR IRSKSNNYAT YYADSVKDRF TISRDDSKNT AYLQMNSLKT EDTAVYYCVR GLLRYRFFDV WGQGTTVTVS SASTKGPSVF PLAPSSKSTS GGTAALGCLV KDYFPEPVTV SWNSGALTSG VHTFPAVLQS SGLYSLSSVV TVPSSSLGTQ TYICNVNHKP SNTKVDKKVE PKSCDKTHTC PPCPAPELLG GPSVFLFPPK PKDTLMISRT PEVTCVVVDV SHEDPEVKFN WYVDGVEVHN AKTKPREEQY NSTYRVVSVL TVLHQDWLNG KEYKCKVSNK ALPAPIEKTI SKAKGQPREP QVYTLPPSRE EMTKNQVSLT CLVKGFYPSD IAVEWESNGQ PENNYKTTPP VLDSDGSFFL YSKLTVDKSR WQQGNVFSCS VMHEALHNHY TQKSLSLSPG K (Light chain) DIVMTQSPLS LPVTPGEPAS ISCRSSKSLL HSNGNTYLYW FLQKPGQSPQ LLIYRMSNLA SGVPDRFSGS GSGTDFTLKI SRVEAEDVGV YYCMQHLEYP FTFGGGTKVE IKRTVAAPSV FIFPPSDEQL KSGTASVVCL LNNFYPREAK VQWKVDNALQ SGNSQESVTE QDSKDSTYSL SSTLTLSKAD YEKHKVYACE VTHQGLSSPV TKSFNRGEC (Disulfide bridge: H22-H98, H148-H204, H224-L219, H230-H'230, H233-H'233, H265-H325, H371-H429, H'22-H'98, H'148-H'204, H'224-L'219, H'265-H'325, H'371-H'429, L23-L93, L139-L199, L'23-L'93, L'139-L'199)

[Efficacy]
* Antineoplastic

[Targets]
* CCR8

[Pathways of the targets]
* Cytokine-cytokine receptor interaction (hsa04060)
* Chemokine signaling pathway (hsa04062)

[Classification]
* Target-based classification of drugs > Signaling molecules and receptors > Cytokine receptors > Chemokine receptors > CCR8

[Cross-references]
* CAS: 2865822-82-6
* PubChem: 528403400
